Pathway figure: Carotenoid biosynthetic pathway in the yellow peel and red flesh of papaya
Paper: Exploring the differential mechanisms of carotenoid biosynthesis in the yellow peel and red flesh of papaya. Yan Hong Shen, et al. BMC Genomics. 2019;20:49. PMC6335806, F6

Caption: Carotenoid biosynthetic pathway in the yellow peel and red flesh of papaya. a, Carotenoid biosynthetic pathway in the sample of PE2 versus PE1 (PE1-vs-PE2). b, Carotenoid biosynthetic pathway in the sample of FL2 versus FL1 (FL1-vs-FL2). Genes examined are in red or blue italic bold letters: genes with red or blue color means they are up- or down-regulated during papaya fruit ripening respectively. The carotenoids in rectangular boxes were determined in the study. The red-frame boxes refer to the content of carotenoid is increasing during papaya fruit ripening and the blue-frame boxes refer to the content of carotenoid is decreasing. (The diagram is modified from Naik et al. [])
